Target: GRHPR
Organism: Homo sapiens
Identifier: Q9UBQ7
Protein name: Glyoxylate reductase/hydroxypyruvate reductase

Regulation collected from pathway and interaction resources:
- PPARA (Peroxisome proliferator-activated receptor alpha) induces transcription of GRHPR [ExTRI, NTNU.Curated; PMID 15840574]
- Binding partners, no direction known: LSM1 [HPRD, SPIKE; PMID 15231747, 17145710]

Intercellular roles and location: intracellular